Reaction catalysed:
- L-arginyl-[protein] + NAD(+) = N(omega)-(ADP-D-ribosyl)-L-arginyl-[protein] + nicotinamide + H(+)
Rhea reactions: L-arginyl-[protein] + NAD(+) = N(omega)-(ADP-D-ribosyl)-L-arginyl-[protein] + nicotinamide + H(+) (RHEA:19149); L-arginyl-[protein] + NADP(+) = N(omega)-(2'-phospho-ADP-D-ribosyl)-L-arginyl-[protein] + nicotinamide + H(+) (RHEA:54884)

Swiss-Prot proteins (43 in 26 organisms):
- Aeromonas hydrophila: vgrG1 (K7WKL8)
- Aeromonas hydrophila subsp. hydrophila (strain ATCC 7966 / DSM 30187 / BCRC 13018 / CCUG 14551 / JCM 1027 / KCTC 2358 / NCIMB 9240 / NCTC 8049): vgrG1 (A0KJB0)
- Bos taurus (Bovine): ART5 (Q0VC22)
- Enterobacteria phage T2 (Bacteriophage T2): alt (Q38424)
- Enterobacteria phage T4 (Bacteriophage T4): alt (P12726), modA (P39421), modB (P39423)
- Enterobacteria phage T6 (Bacteriophage T6): alt (Q38433)
- Enterococcus faecalis (strain ATCC 700802 / V583): EF_0335 (Q838U8)
- Gallus gallus (Chicken): MADPRT (Q92080), P55806, P55807
- Homo sapiens (Human): ART1 (P52961), ART3 (Q13508), ART4 (Q93070), ART5 (Q96L15)
- Legionella pneumophila subsp. pneumophila (strain Philadelphia 1 / ATCC 33152 / DSM 7513): Lart1 (Q5ZZ30), sdeA (Q5ZTK4), sidE (Q5ZYX7)
- Mus musculus (Mouse): Art1 (Q60935), Art2a (P17981), Art2b (O35975), Art3 (Q8R2G4), Art4 (Q9CRA0), Art5 (P70352)
- Mycobacterium avium (strain 104): MAV_4644 (A0QLI5)
- Oryctolagus cuniculus (Rabbit): ART1 (Q03515)
- Pan troglodytes (Chimpanzee): ART4 (Q95NE0)
- Photorhabdus laumondii subsp. laumondii (strain DSM 15139 / CIP 105565 / TT01) (Photorhabdus luminescens subsp. laumondii): phxA (Q7N8B1)
- Pseudomonas aeruginosa (strain ATCC 15692 / DSM 22644 / CIP 104116 / JCM 14847 / LMG 12228 / 1C / PRS 101 / PAO1): exoS (G3XDA1), exoT (Q9I788)
- Pseudomonas putida (strain GB-1): tre1 (B0KTG9)
- Rattus norvegicus (Rat): Art2a (P17982), Art2b (P20974), Art5 (Q5XHY4)
- Salmonella choleraesuis (strain SC-B67): spvB (P17450)
- Salmonella dublin: spvB (P24419)
- Salmonella enteritidis: spvB (P55220)
- Salmonella typhimurium: spvB (P21454)
- Salmonella typhimurium (strain 14028s / SGSC 2262): spvB (D0ZHS9)
- Serratia proteamaculans (strain 568): tre1 (A8GG78)
- Vibrio cholerae: A51_B1772 (A2PU44)
- Vibrio splendidus (strain 12B01): V12B01_18061 (A3UNN4)

This is EC 2.4.2.31, NAD(+)--protein-arginine ADP-ribosyltransferase.
Other names: ADP-ribosyltransferase; mono(ADP-ribosyl)transferase; mono-ADP-ribosyltransferase; NAD(P)(+)--arginine ADP-ribosyltransferase; NAD(P)(+)--protein-arginine ADP-ribosyltransferase
Class: Transferases (EC 2.-.-.-) > Glycosyltransferases (EC 2.4.-.-) > Pentosyltransferases (EC 2.4.2.-)
Comments:
- Arginine residues in proteins act as acceptors.
- Free arginine, agmatine [(4-aminobutyl)guanidine], arginine methyl ester and guanidine can also do so.
- The enzyme from some, but not all, species can also use NADP(+) as acceptor (giving rise to N(omega)-[(2'-phospho-ADP)-D-ribosyl]-protein-L-arginine as the product), but more slowly.
- Catalyzes the NAD(+)-dependent activation of EC 4.6.1.1.
- Some bacterial enterotoxins possess similar enzymatic activities (cf. EC 2.4.2.36).
